Targeting the Mevalonate Cascade as a New Therapeutic Approach in Heart Disease, Cancer and Pulmonary Disease
Targeting the Mevalonate Cascade as a New Therapeutic Approach in Heart Disease, Cancer and Pulmonary Disease. Behzad Yeganeh, et al. Pharmacol Ther. ;143(1):87-110. PMC4005604, F1

(A) Farnesol or related isoperinoids regulate Ras farnesylation and other GTPases like Rho and Ras, resulting in GTPase activation and p53-mediated induction of apoptosis and cell growth regulation. (B) Inhibition of squalene synthase (SQS) decreases raft-associated cholesterol levels, thus attenuates cancer cell proliferation and also induces death of cancer cell. (C) Suppression of cholesterol biosynthesis from lanosterol leads to inhibition of cell cycle progression and also cell differentiation. (D) AEBS ligands are associated with zymosterol and 7-dehydrocholesterol, which can induce cancer cell differentiation and death through the production of reactive oxygen species (ROS) and oxysterols. Suppression of ROS production by antioxidants leads to cell survival through an autophagic process by induction of AEBS ligands. (E) Cholesteryl esters of fatty acids (CEFA) is the product of intracellular cholesterol esterification that is catalyzed by the Acyl-coA:Cholesterol Acyl Transferase (ACAT) using cholesterol and fatty acyl-coenzyme A esters (RCoA). CEFA is the major lipid found in foam cells which plays important role in atherosclerosis. CEFA is also implicated in the stimulation of cancer cell proliferation, invasiveness and mitogenesis.
